2-hydroxy-5-carboxymuconate-6-semialdehyde (cpd23103) in ModelSEED biochemistry

formula C7H4O6, charge -2, mass 186.0; SMILES O=C/C(=C/C=C(/O)C(=O)[O-])C(=O)[O-]; InChIKey DVJHQNQHIBZHEF-AGRHYVPTSA-L

Synonyms: (2E,4Z)-2-hydroxy-5-carboxymuconate-6-semialdehyde; (2E,4Z)-5-carboxy-2-hydroxymuconate-6-semialdehyde; 5-carboxy-2-hydroxymuconate-6-semialdehyde; 5CHMS

MetaCyc CPD-11842

Formed in:
- O2 + Protocatechuate => H+ + 2-hydroxy-5-carboxymuconate-6-semialdehyde (rxn21189)
- H2O + 2-amino-5-carboxymuconate-6-semialdehyde => NH3 + 2-hydroxy-5-carboxymuconate-6-semialdehyde (rxn23409, EC 3.5.99.-)
Consumed in:
- H+ + 2-hydroxy-5-carboxymuconate-6-semialdehyde => CO2 + 2-Hydroxymuconic semialdehyde (rxn21190)